Ortholog: alpha-ketoglutaric semialdehyde dehydrogenase
KEGG ortholog K22187
Symbol: xylA
EC: 1.2.1.-

[Reactions catalysed]
  2,5-Dioxopentanoate + NAD+ + H2O <=> 2-Oxoglutarate + NADH + H+ (R11768)

[Pathways]
  Pentose and glucuronate interconversions (map00040)
  Metabolic pathways (map01100)

[Genes in model organisms]
  Bacillus subtilis subsp. subtilis 168: ycbD

[Cross-references]
  COG: COG1012

[References]
  Stephens C et al. Genetic analysis of a novel pathway for D-xylose metabolism in Caulobacter crescentus. J Bacteriol 189:2181-5 (2007) doi:10.1128/JB.01438-06
